transforming growth factor, alpha
KEGG ortholog K08774
Symbol: TGFA

## Pathways
* EGFR tyrosine kinase inhibitor resistance (map01521)
* MAPK signaling pathway (map04010)
* ErbB signaling pathway (map04012)
* Ras signaling pathway (map04014)
* Calcium signaling pathway (map04020)
* PI3K-Akt signaling pathway (map04151)
* Estrogen signaling pathway (map04915)
* Pathways in cancer (map05200)
* Colorectal cancer (map05210)
* Renal cell carcinoma (map05211)
* Pancreatic cancer (map05212)
* Glioma (map05214)
* Prostate cancer (map05215)
* Non-small cell lung cancer (map05223)
* Hepatocellular carcinoma (map05225)

## Diseases
* Colorectal cancer (H00020)
* Hepatocellular carcinoma (H00048)

## Functional classification
* KEGG Orthology (KO) > Brite Hierarchies > Protein families: signaling and cellular processes > Cytokines and neuropeptides
* Cytokines and neuropeptides > Cytokines > Growth factors (RTK binding)

## Genes in model organisms
* Homo sapiens (human): TGFA
* Mus musculus (house mouse): Tgfa
* Rattus norvegicus (rat): Tgfa
* Danio rerio (zebrafish): tgfa

## Cross-references
* GO: 0005155

## References
* Derynck R et al. Human transforming growth factor-alpha: precursor structure and expression in E. coli. Cell 38:287-97 (1984) PMID:6088071
